# Copine-9 (gene CPNE9, UniProt Q8IYJ1, HMDBP07627, locus 3p25.3); also called Copine IX

Organism: Homo sapiens
Specific function: May function in membrane trafficking. Exhibits calcium- dependent phospholipid binding properties
Domains: C2 (PF00168), Copine (PF07002)

## Associated metabolites
Calcium

## References
PMID 15489334, PMID 16335952, PMID 16641997